Organism: Rickettsia helvetica

Sub-pathway: isocitrate from oxaloacetate
Step 1 of 2: Citrate synthase, gene gltA, UniProt Q59741, EC 2.3.3.16
  oxaloacetate + acetyl-CoA + H2O = citrate + CoA + H(+) [RHEA:16845]

Pathway: tricarboxylic acid cycle (carbohydrate metabolism) in Rickettsia helvetica.
